Ubiquinone and other terpenoid-quinone biosynthesis in Escherichia coli
Subsystem of Escherichia_coli_MG1655_HMOs (BioModels MODEL2405300001), a genome-scale metabolic model of Escherichia coli. It holds 9 reactions and 13 genes.
The model assigns no subsystems; reactions are grouped by the KEGG pathway of their KEGG reaction, so a group may be only a fragment of its pathway.

1. Chorismate pyruvate lyase (CHRPL), EC 4.1.3.40
   Chorismate -> 4-Hydroxybenzoate + Pyruvate  (cytosol)
   Genes: NP_415614.1 or NP_418463.4

2. Hydroxybenzoate octaprenyltransferase (HBZOPT), EC 2.5.1.39
   4-Hydroxybenzoate + All-trans-Octaprenyl diphosphate -> 3-Octaprenyl-4-hydroxybenzoate + Diphosphate  (cytosol)
   Genes: NP_418464.1

3. Octaprenyl-hydroxybenzoate decarboxylase (OPHBDC), EC 4.1.1.98
   3-Octaprenyl-4-hydroxybenzoate + H+ -> 2-Octaprenylphenol + CO2  (cytosol)
   Genes: NP_416814.1 or NP_418285.1 or (NP_416814.1 and NP_418285.1)

4. Isochorismate synthase (ICHORS), EC 5.4.4.2
   Chorismate <-> Isochorismate  (cytosol)

5. 2-succinyl-5-enolpyruvyl-6-hydroxy-3-cyclohexene-1-carboxylate synthase (SEPHCHCS), EC 2.2.1.9
   2-Oxoglutarate + H+ + Isochorismate -> 2-succinyl-5-enolpyruvyl-6-hydroxy-3-cyclohexene-1-carboxylate + CO2  (cytosol)
   Genes: NP_416767.1

6. 2-succinyl-6-hydroxy-2,4-cyclohexadiene 1-carboxylate synthase (SHCHCS3), EC 4.2.99.20
   2-succinyl-5-enolpyruvyl-6-hydroxy-3-cyclohexene-1-carboxylate -> 2-Succinyl-6-hydroxy-2,4-cyclohexadiene-1-carboxylate + Pyruvate  (cytosol)
   Genes: NP_416766.1

7. O-succinylbenzoate-CoA synthase (SUCBZS), EC 4.2.1.113
   2-Succinyl-6-hydroxy-2,4-cyclohexadiene-1-carboxylate -> H2O + O-Succinylbenzoate  (cytosol)
   Genes: NP_416764.1

8. O-succinylbenzoate-CoA ligase (SUCBZL), EC 6.2.1.26
   ATP + CoA + O-Succinylbenzoate -> AMP + Diphosphate + O-Succinylbenzoyl-CoA  (cytosol)
   Genes: NP_416763.1

9. Tyrosine transaminase (TYRTA), EC 2.6.1.1, 2.6.1.5, 2.6.1.57, 2.6.1.9
   2-Oxoglutarate + L-Tyrosine <-> 3-(4-Hydroxyphenyl)pyruvate + L-Glutamate  (cytosol)
   Genes: NP_415133.1 or NP_415448.1 or NP_418478.1 or YP_026247.1